Pathway figure: Roles and metabolism of glutathione
Paper: Unveiling the roles of the glutathione redox system in vivo by analyzing genetically modified mice. Junichi Fujii, et al. J Clin Biochem Nutr. 2011 Sep;49(2):70-78. PMC3171681, F1
Possible Mus musculus genes, matched automatically to the figure's text: Gss, Gsr, H20

Caption: Roles and metabolism of glutathione. γ-GCS and GSS coordinately catalyze de novo synthesis of GSH from three amino acids: Cys, Glu, and Gly. GPX reduces various peroxides, including hydrogen peroxide, by electrons from GSH. The resultant GSSG is reduced back to GSH by GSR via the donation of electrons from NADPH supplied from the pentose phosphate pathway (PPP). GSH not only supplies electrons to peroxides, but also plays multiple roles in cells.
